Possible Homo sapiens genes, matched automatically to the figure's text: TNF, TOLLIP, TRAF2, TRADD, MYD88, ECSIT

Caption: Natural extracts block NF‐κB signaling pathway
Paper: Perspectives and controversies regarding the use of natural products for the treatment of lung cancer. Tingting Wen, et al. Cancer Med. 2021 Apr;10(7):2396-2422. PMC7982634, F4
Pathway figure: Natural extracts block NF‐KB signaling pathway
